ARHGEF11 (Rho guanine nucleotide exchange factor (GEF) 11)
Signalling relations curated in SPIKE. Organism: Homo sapiens.

- Member of: RhoGEFs (family); ARHGEFs (family)
- Upstream: MYC inhibits (-) ARHGEF11 by transcription regulation. MYC putative target genes [Zeller 2006, PMID 17093053]
- Interacts with: MTTP [PMID 17474147]; ABL1 [PMID 17474147]; NCK1 [PMID 17474147]; FYN [PMID 17474147]; GRB2 [PMID 17474147]; CDC42 (Y2H) [PMID 20936779]; RHOA (Y2H) [PMID 17145710]; AHSA1 [PMID 17474147]; HGS (IP) [PMID 16713569]; SLK [PMID 17474147]; CRK [PMID 17474147]; PLXNB3 (Y2H) [PMID 12421765, 17145710]; PIK3R1 [PMID 17474147]; PLCG1 [PMID 17474147]; HEATR6 [PMID 16192269]